A glycan

Properties
  Mass: 2169
  Composition: (Gal)4 (GlcNAc)5 (Man)3

The glycan described above: (Gal)4 (GlcNAc)5 (Man)3
KEGG glycan G04148

Cross-references
  CCSD
  GlyTouCan: G83089UA
  JCGGDB: JCGG-STR010728
